DID2 (SGD:S000006435)
Organism: Saccharomyces cerevisiae S288C
Type: Gene Ontology causal activity model

Annotated activities:
- DID2 acts in late endosome to vacuole transport [PMID 12194857]
- DID2 acts in ESCRT III complex assembly [PMID 31273031]
- DID2 acts in late endosome to vacuole transport via multivesicular body sorting pathway [PMID 17130288]
- DID2 has no recorded molecular function [GO_REF:0000015]
- DID2 acts in protein targeting to vacuole [PMID 11029042]
Other statements:
- DID2 (located in cytoplasm) [PMID 11029042]
- DID2 (located in late endosome) [PMID 11029042]